Possible Homo sapiens genes, matched automatically to the figure's text: LATS1, LATS2, CXCL5, CXCL2, CXCL1, CCL2, CSF1, IRF1, TEAD1, TEAD2, TEAD4, TEAD3

Caption: Dual functions of the cancer cell-intrinsic Hippo pathway in immune modulation. (Left) Immunnostimulatory effects mediated by YAP activation or LATS1/2 inactivation. In cancer cells, YAP inhibits IFNγ-inducible PD-L1 (programmed death-ligand-1, also known as CD274) expression partially through miR-130a-mediated suppression of IRF1. IRF1 up-regulates the expression of PD-L1 that binds to PD-1 (programmed cell death 1, also known as PDCD1) on T cells and provides inhibitory signals to cytotoxic T cells (CTL). Upon deletion of LATS1/2, extracellular vesicles (EVs) secreted from cancer cells trigger an anti-cancer immune response by stimulating the host nucleic-acid-sensing pathway and enhancing antigen cross-presentation. (Right) Immunosuppressive effects mediated by YAP activation. Active YAP induces the expression of PD-L1, as well as cytokines [TNFα (tumor necrosis factor alpha), CSF1 (colony stimulating factor 1)] and chemokine ligands [CXCL1 (C-X-C motif chemokine ligand 1), CXCL2, CXCL5, and CCL2 (C-C motif chemokine 2)]. Those cytokines or chemokines recruit immunosuppressive cells, such as myeloid derived suppressor cells (MDSC) and M2-type macrophages, to inhibit CTL functions.
Paper: Hippo Pathway in Mammalian Adaptive Immune System. Takayoshi Yamauchi, et al. Cells. 2019 May;8(5):398. PMC6563119, Figure 5
Pathway figure: Dual functions of the cancer cell-intrinsic Hippo pathway in immune modulation
